Pathway: phospholipid metabolism
Organism: Cyanothece sp. (strain PCC 7425 / ATCC 29141)

Class: Lipid metabolism

Member: Phosphate acyltransferase, gene plsX (Cyan7425_2501), UniProt B8HY55, EC 2.3.1.274
  a fatty acyl-[ACP] + phosphate = an acyl phosphate + holo-[ACP] [RHEA:42292]
  Location: Cytoplasm
  Function: Catalyzes the reversible formation of acyl-phosphate (acyl-PO(4)) from acyl-[acyl-carrier-protein] (acyl-ACP). This enzyme utilizes acyl-ACP as fatty acyl donor, but not acyl-CoA.
  Evidence for the pathway: by sequence model
